MNXR177832: cis,cis-delta7,25-3-oxo-C44:2-[acyl-carrier protein] synthase

Reaction: a cis,cis-delta5,23-C42:2-[acp] + Malonyl-acyl-carrierprotein- = a cis,cis-delta7,25-3-oxo-C44:2-[acp] + CO2 + Holo-ACP-Synthases
Not balanced or not checked.
Compounds:
- a cis,cis-delta5,23-C42:2-[acp] (MNXM11051; metacycM:cis-cis-D5-23-C42-2-ACPs), C56H103N3O9PS*2, charge -1, SMILES [*]N[C@@H](COP(=O)([O-])OCC(C)(C)[C@@H](O)C(=O)NCCC(=O)NCCSC(=O)CCC/C=C\CCCCCCCCCCCCCCCC/C=C\CCCCCCCCCCCCCCCCCC)C([*])=O
- Malonyl-acyl-carrierprotein- (MNXM731940; seedM:cpd11492)
- a cis,cis-delta7,25-3-oxo-C44:2-[acp] (MNXM11056; metacycM:cis-cis-D7-25-3-oxo-C44-2-ACPs), C58H105N3O10PS*2, charge -1, SMILES [*]N[C@@H](COP(=O)([O-])OCC(C)(C)[C@@H](O)C(=O)NCCC(=O)NCCSC(=O)CC(=O)CCC/C=C\CCCCCCCCCCCCCCCC/C=C\CCCCCCCCCCCCCCCCCC)C([*])=O
- CO2 (MNXM13; chebi:16526), CO2, charge 0, SMILES O=C=O
- Holo-ACP-Synthases (MNXM527166; seedM:cpd27255)
EC numbers: 2.3.1.179 (beta-ketoacyl-[acyl-carrier-protein] synthase II)

The same reaction in each source database:
- ModelSEED rxn26627 (cis,cis-delta7,25-3-oxo-C44:2-[acyl-carrier protein] synthase; RXN1G-334.c): Malonyl-acyl-carrierprotein- + a cis,cis-delta5,23-C42:2-[acp] = CO2 + Holo-ACP-Synthases + a cis,cis-delta7,25-3-oxo-C44:2-[acp]
